DUMP biosynthesis in Escherichia coli O81 (strain ED1a)

Class: Pyrimidine metabolism

Sub-pathway: dUMP from dCTP (dUTP route)
Step 1 of 2: dCTP deaminase, gene dcd (ECED1_2411), UniProt B7MWX9, EC 3.5.4.13
  dCTP + H2O + H(+) = dUTP + NH4(+) [RHEA:22680]
  Evidence for the pathway: by sequence model
Step 2 of 2: Deoxyuridine 5'-triphosphate nucleotidohydrolase, gene dut (ECED1_4324), UniProt B7N1U1, EC 3.6.1.23
  dUTP + H2O = dUMP + diphosphate + H(+) [RHEA:10248]
  Cofactors: Mg(2+)
  Evidence for the pathway: by sequence model
